Cromakalim
Rattus norvegicus, Comparative Toxicogenomics Database, MeSH D019806

Effects on cell and tissue processes:
- Cromakalim inhibits the reaction [[Apamin co-treated with TRAM 34] inhibits the reaction [9-phenanthrol affects membrane depolarization]], in Mesenteric Arteries (PMID 25323322)
- Cromakalim affects regulation of blood pressure, in Cardiovascular System (PMID 1291083)
- Cromakalim results in decreased regulation of blood pressure, in Blood Vessels (PMID 1689412)
- Cromakalim results in increased regulation of heart rate, in Heart (PMID 1689412)
- Cromakalim results in decreased regulation of membrane potential, in Aorta, Myocytes, Smooth Muscle (PMID 9927157)
- Cromakalim inhibits the reaction [Phenylephrine results in increased vasoconstriction], in Aorta, Thoracic (PMID 10201690)
- Cromakalim results in decreased vasoconstriction, in Pulmonary Artery (PMID 8789294)
- Glyburide inhibits the reaction [Cromakalim inhibits the reaction [Phenylephrine results in increased vasoconstriction]], in Aorta, Thoracic (PMID 10201690)
- Glyburide inhibits the reaction [Mexiletine promotes the reaction [Cromakalim inhibits the reaction [Phenylephrine results in increased vasoconstriction]]], in Aorta, Thoracic (PMID 10201690)
- Lidocaine inhibits the reaction [Cromakalim inhibits the reaction [Phenylephrine results in increased vasoconstriction]], in Aorta, Thoracic (PMID 10201690)
- Mexiletine promotes the reaction [Cromakalim inhibits the reaction [Phenylephrine results in increased vasoconstriction]], in Aorta, Thoracic (PMID 10201690)
- Cromakalim results in increased vasodilation, in Cardiovascular System (PMID 1291083)
- Cromakalim results in increased vasodilation, in Aorta, Thoracic (PMID 10201690, 15265802)
- Cromakalim results in increased vasodilation, in Aorta (PMID 12357154, 12598241)
- Cromakalim results in increased vasodilation, in Carotid Artery, Common (PMID 12873913)
- Cromakalim results in increased vasodilation, in Cerebral Cortex, Arterioles (PMID 15333429)
- Glyburide inhibits the reaction [Cromakalim results in increased vasodilation], in Aorta (PMID 12357154)
- Glyburide inhibits the reaction [Cromakalim results in increased vasodilation], in Carotid Artery, Common (PMID 12873913)
- Glyburide inhibits the reaction [Cromakalim results in increased vasodilation], in Cerebral Cortex, Arterioles (PMID 15333429)
- Glyburide inhibits the reaction [Cromakalim results in increased vasodilation], in Aorta, Thoracic (PMID 10201690)
- Glyburide inhibits the reaction [Mexiletine promotes the reaction [Cromakalim results in increased vasodilation]], in Aorta, Thoracic (PMID 10201690)
- Ketamine inhibits the reaction [Cromakalim results in increased vasodilation], in Aorta (PMID 12357154)
- Lidocaine inhibits the reaction [Cromakalim results in increased vasodilation], in Carotid Artery, Common (PMID 12873913)
- Lidocaine inhibits the reaction [Cromakalim results in increased vasodilation], in Cerebral Cortex, Arterioles (PMID 15333429)
- Lidocaine inhibits the reaction [Cromakalim results in increased vasodilation], in Aorta, Thoracic (PMID 10201690)
- Mexiletine promotes the reaction [Cromakalim results in increased vasodilation], in Aorta, Thoracic (PMID 10201690)
- Mexiletine promotes the reaction [Cromakalim results in increased vasodilation], in Aorta (PMID 12598241)
